2-hydroxyglutarate synthase
EC 2.3.3.11
Class: Transferases > Acyltransferases > Acyl groups converted into alkyl groups on transfer
Systematic name: propanoyl-CoA:glyoxylate C-propanoyltransferase (thioester-hydrolysing, 2-carboxyethyl-forming)
Also called: 2-hydroxyglutaratic synthetase; 2-hydroxyglutaric synthetase; alpha-hydroxyglutarate synthase; hydroxyglutarate synthase; 2-hydroxyglutarate glyoxylate-lyase (CoA-propanoylating)

[Reaction]
- propanoyl-CoA + H2O + glyoxylate = 2-hydroxyglutarate + CoA

[Reactions in KEGG]
- 2-Hydroxyglutarate + CoA <=> Propanoyl-CoA + H2O + Glyoxylate (R00932)

[Substrates]
- propanoyl-CoA; H2O; glyoxylate

[Products]
- 2-hydroxyglutarate; CoA

[Pathways]
- C5-Branched dibasic acid metabolism (map00660)
- Metabolic pathways (map01100)

[History]
- EC 2.3.3.11 created 1965 as EC 4.1.3.9, transferred 2002 to EC 2.3.3.11

[References]
- REEVES HC and AJL SJ. Alpha-hydroxyglutaric acid synthetase. J Bacteriol 84:186-7 (1962) PMID:14491016
